One subsystem of iIS312_Amastigote, a genome-scale metabolic model of Trypanosoma cruzi Dm28c: 2 reactions and 2 genes.

1. Glutamate-5-semialdehyde dehydrogenase, EC 1.2.1.41
   L-Glutamate 5-phosphate + H+ + NADPH => L-Glutamate 5-semialdehyde + NADP+ + Phosphate  (cytosol)
   Genes: TCDM_02659 Closed in the default model.

2. Agmatinase, EC 3.5.3.11
   Agmatine + H2O => Putrescine + Urea  (cytosol)
   Genes: TCDM_10701

Genes: TCDM_02659, TCDM_10701

Subsystem: *Urea Cycle